Relations between molecules in a Homo sapiens pathway from PathBank.
These relations were computed from reaction records, so a cited paper may support only one of the underlying steps.

Each of CYP2A6, CYP2B6 catalyses a step that precedes the step catalysed by CYP3A4 [PMID 28478157, 31629065].
CYP2C19 catalyses a step that precedes the step catalysed by CYP3A4 [PMID 2271712, 9047321, 9714305, 16790556, 28478157, 31629065].
CYP2C8 catalyses a step that precedes the step catalysed by CYP3A4 [PMID 15155557, 17286541, 28478157, 31629065].
CYP2C9 catalyses a step that precedes the step catalysed by CYP3A4 [PMID 21277363].
Aldophosphamide is consumed under control of ALDH1A1, ALDH3A1, GSTM1.
acrolein is consumed under control of ALDH1A1 [PMID 22339434]; ALDH3A1.
glutathione is consumed under control of GSTM1 [PMID 6095330, 7826396, 8886613, 9084911, 9545290, 10973735].
4-hydroxycyclophosphamide is consumed under control of CYP3A4.
cyclophosphamide is consumed under control of CYP2A6, CYP2C8; CYP2B6 [PMID 12872138, 15769884, 16183265, 16546968, 17502835, 18212249 and 3 more]; CYP2C19 [PMID 16116487, 30500380]; CYP2C9 [PMID 11377097, 24819615]; CYP3A4 [PMID 11377097, 16087946, 25860621, 30500380].
Aldophosphamide is used to produce 4-Glutathionyl cyclophosphamide, 4-hydroxycyclophosphamide, Carboxyphosphamide, acrolein, phosphoramide mustard.
Carboxyphosphamide is used to produce bis(2-chloroethyl)amine.
acrolein is used to produce acrylic acid.
glutathione is used to produce 4-Glutathionyl cyclophosphamide.
4-hydroxycyclophosphamide is used to produce 4-Ketocyclophosphamide, Aldophosphamide.
cyclophosphamide is used to produce 3-Dechloroethylifosfamide, 4-hydroxycyclophosphamide, chloroacetaldehyde, hydrogen peroxide.
phosphoramide mustard is used to produce chloride.
Each of ALDH1A1, ALDH3A1 controls production of Carboxyphosphamide, acrylic acid.
CYP2A6 controls production of 4-hydroxycyclophosphamide.
Each of CYP2B6, CYP2C9 controls production of 4-hydroxycyclophosphamide [PMID 12629583, 24819615].
CYP2C19 controls production of 4-hydroxycyclophosphamide [PMID 12629583, 30500380].
CYP2C8 controls production of 4-hydroxycyclophosphamide [PMID 12629583].
CYP3A4 controls production of 3-Dechloroethylifosfamide, 4-Ketocyclophosphamide, chloroacetaldehyde; hydrogen peroxide [PMID 25061110]; 4-hydroxycyclophosphamide [PMID 30500380].
GSTM1 controls production of 4-Glutathionyl cyclophosphamide.
Aldophosphamide reacts with glutathione.

Genes (9): ALDH1A1, ALDH3A1, CYP2A6, CYP2B6, CYP2C19, CYP2C8, CYP2C9, CYP3A4, GSTM1
Small molecules (15): 3-Dechloroethylifosfamide; 4-Glutathionyl cyclophosphamide; 4-Ketocyclophosphamide; 4-hydroxycyclophosphamide; Aldophosphamide; Carboxyphosphamide; acrolein; acrylic acid; bis(2-chloroethyl)amine; chloride; chloroacetaldehyde; cyclophosphamide; glutathione; hydrogen peroxide; phosphoramide mustard

Pathway: Cyclophosphamide Action Pathway